Organism: Culex quinquefasciatus (Southern house mosquito) (Culex pungens)

Member: F-box/SPRY domain-containing protein 1, gene Fsn, UniProt B0X9V1
  Location: Synapse
  Function: Required in the presynaptic motoneuron to down-regulate the levels of wnd and restrain synaptic terminal growth at the neuromuscular junction (NMJ).
  Evidence for the pathway: by similarity
Member: Kelch-like protein diablo, gene dbo, UniProt B0WWP2
  Function: Probable substrate-specific adapter of an E3 ubiquitin-protein ligase complex which mediates the ubiquitination and subsequent proteasomal degradation of target proteins. May have a role in synapse differentiation and growth (By similarity).
  Evidence for the pathway: by similarity

Pathway: protein ubiquitination (protein modification) in Culex quinquefasciatus (Southern house mosquito) (Culex pungens).
